Ortholog: Fe-S cluster assembly protein SufB
KEGG ortholog K09014
Symbol: sufB

[Functional classification]
- KEGG Orthology (KO) > Not Included in Pathway or Brite > Poorly characterized > General function prediction only

[Genes in model organisms]
- Escherichia coli K-12 MG1655: sufB
- Bacillus subtilis subsp. subtilis 168: sufB
- Mycobacterium tuberculosis H37Rv: Rv1461
- Synechocystis sp. PCC 6803: ycf24

[Cross-references]
- COG: COG0719

[References]
- Outten FW et al. The SufE protein and the SufBCD complex enhance SufS cysteine desulfurase activity as part of a sulfur transfer pathway for Fe-S cluster assembly in Escherichia coli. J Biol Chem 278:45713-9 (2003) doi:10.1074/jbc.M308004200
